MNXR174371: beta-2,6-fructan-6-levanbiohydrolase

Reaction: Levanbiose (MNXM12101) = a levan (MNXM733774) + H2O (WATER)
Not balanced or not checked.
Compounds:
- Levanbiose (MNXM12101; chebi:6435), C12H22O11, charge 0, SMILES OC[C@H]1O[C@@](CO)(OC[C@H]2O[C@](O)(CO)[C@@H](O)[C@@H]2O)[C@@H](O)[C@@H]1O
- a levan (MNXM733774; metacycM:Levan), C24H41O21*, charge 0, SMILES [*]OC[C@H]1O[C@@](CO)(OC[C@H]2O[C@@](CO)(OC[C@H]3O[C@@](CO)(O[C@H]4O[C@H](CO)[C@@H](O)[C@H](O)[C@H]4O)[C@@H](O)[C@@H]3O)[C@@H](O)[C@@H]2O)[C@@H](O)[C@@H]1O
- H2O (WATER; mnx:WATER), H2O, charge 0, SMILES [H]O[H]
EC numbers: 3.2.1.64 (2,6-beta-fructan 6-levanbiohydrolase)

The same reaction in each source database:
- ModelSEED rxn17981 (beta-2,6-fructan-6-levanbiohydrolase; (2->6)-beta-D-fructofuranan 6-(beta-D-fructosyl)-D-fructose-hydrolase; 2,6-beta-D-fructan 6-beta-D-fructofuranosylfructohydrolase; 2,6-beta-D-fructan 6-levanbiohydrolase; 2,6-beta-fructan 6-levanbiohydrolase; 3.2.1.64-RXN.c; levanbiose-producing levanase): H2O + Levan = Levanbiose
